L-arginine biosynthesis in Pseudomonas syringae pv. actinidiae

Class: Amino-acid biosynthesis

Sub-pathway: L-arginine from L-ornithine and carbamoyl phosphate
Step 1 of 3: Ornithine carbamoyltransferase 2, phaseolotoxin-insensitive, gene argK, UniProt P68746, EC 2.1.3.3
  carbamoyl phosphate + L-ornithine = L-citrulline + phosphate + H(+) [RHEA:19513]
